Regulated entity: EEF1B complex
Type: complex
Organism: Homo sapiens
Identifier: SIGNOR-C460
Members: EEF1B2, EEF1G, EEF1D

Curated causal relations that act on it:
- EEF1B2 (Elongation factor 1-beta) is a component of EEF1B complex (complex).
  Evidence (PMID 23699257; Homo sapiens): An inactive eEF1A-GDP moiety leaves the ribosome and must be recycled to eEF1A-GTP before binding another aa-tRNA. This GTP exchange process is the function of the nucleotide exchange factor eEF1B complex, which exchanges GDP for GTP to regenerate active eEF1A. The requirement for a guanine nucleotide exchange factor, the eEF1B complex, which in metazoans is composed of the subunits α, δ, and γ (also called eEF1B, eEF1D, and eEF1G, respectively)
- EEF1D (Elongation factor 1-delta) is a component of EEF1B complex (complex).
  Evidence (PMID 23699257; Homo sapiens): An inactive eEF1A-GDP moiety leaves the ribosome and must be recycled to eEF1A-GTP before binding another aa-tRNA. This GTP exchange process is the function of the nucleotide exchange factor eEF1B complex, which exchanges GDP for GTP to regenerate active eEF1A. The requirement for a guanine nucleotide exchange factor, the eEF1B complex, which in metazoans is composed of the subunits α, δ, and γ (also called eEF1B, eEF1D, and eEF1G, respectively)
- EEF1G (Elongation factor 1-gamma) is a component of EEF1B complex (complex).
  Evidence (PMID 23699257; Homo sapiens): An inactive eEF1A-GDP moiety leaves the ribosome and must be recycled to eEF1A-GTP before binding another aa-tRNA. This GTP exchange process is the function of the nucleotide exchange factor eEF1B complex, which exchanges GDP for GTP to regenerate active eEF1A. The requirement for a guanine nucleotide exchange factor, the eEF1B complex, which in metazoans is composed of the subunits α, δ, and γ (also called eEF1B, eEF1D, and eEF1G, respectively)